Autophagy is involved in the initiation of hepatocarcinoma (HCC)
Autophagy: A novel therapeutic target for hepatocarcinoma (Review). ZHANGGUI WANG, et al. Oncol Lett. 2014 May;7(5):1345-1351. PMC3997714, F1

Autophagy is involved in the initiation of hepatocarcinoma (HCC). (A) Autophagy involvement in etiological factors of HCC. (a) Autophagy is induced by hepatitis B virus (HBV). Activating PI3K signal is one of the mechanisms in autophagy induced by HBV (,). (b) Autophagy is activated in hepatocytes infected with hepatitis C virus (HCV) through the activation of unfolded protein response signaling (). (c) Autophagy is suppressed in obesity in hepatocytes possibly because the mTOR signaling pathway is overactivated by the metabolism of overnutrition (). (d) Autophagy is inhibited by ethanol, which may be caused through the downregulation of AMPK activity (). (B) A multi-stage process in the formation of HCC.

Automatic matches of the figure's words to Homo sapiens gene names (unchecked): MTOR, EIF2A, NDUFA13
